Regulon: HrcA regulon
Species: Nitrosomonas europaea ATCC 19718
Database: RegPrecise 3
Biological process: Heat shock response
Effector: Heat shock
Regulator family: HrcA
Regulator locus tag: NE1477
Regulog: HrcA - Various betaproteobacteria
Regulator type: Transcription factor
Regulation mode: repressor
Size: 3 genes in 2 operons
Method: comparative genomics reconstruction; positions are relative to the first gene's start codon

Regulated operons:
Operon rpoH
  Site: TTAGCACTCATGAACTAAGAGTGCTAG at -85 (score 7)
  rpoH (NE0584): Heat shock response RNA polymerase sigma factor RpoH (Sigma 32)
Operon groS-groL
  Site: TTAGCACTCGTTGCTGTTGAGTGCTAA at -128 (score 7.4)
  groS (NE0027): Heat shock protein 60 family co-chaperone GroES
  groL (NE0028): Heat shock protein 60 family chaperone GroEL
